REV3 (SGD:S000006088)
Organism: Saccharomyces cerevisiae S288C
Type: Gene Ontology causal activity model

Annotated activities:
- REV3 has DNA-directed DNA polymerase activity [PMID 8658138]
- REV3 acts in error-prone translesion synthesis [PMID 17248528]
- REV3 acts in error-free translesion synthesis [PMID 12514101]
- REV3 has zinc ion binding [PMID 30358795]
Other statements:
- REV3 (located in mitochondrion) [PMID 16452144]
- REV3 (part of zeta DNA polymerase complex) [PMID 8658138]